# RACK1
Organism: Homo sapiens
Identifier: P63244
Protein name: Small ribosomal subunit protein RACK1

Regulation collected from pathway and interaction resources:
- SRC (Proto-oncogene tyrosine-protein kinase Src) activates (majority of sources) or inhibits RACK1 [Adhesome, CA1, HPRD, Lit-BM-17, MPPI, PhosphoPoint, PhosphoSite, REACH, RLIMS-P, SIGNOR, SPIKE, Sparser, Wang, iPTMnet, phosphoELM; PMID 11279199, 12400005, 18596232, 9584165, 16849317, 17574549, 21685945, 22174419, 22523568, 21677780, 21978545, 23652203, 31358728, 16189514]
- ABL1 (Tyrosine-protein kinase ABL1) activates RACK1 [PhosphoSite, REACH, SIGNOR, SPIKE, Sparser, iPTMnet; PMID 19423701, 21124943, 21978545, 26824030, 27170279, 20841568]
- PRKCA (Protein kinase C alpha type) acts on RACK1 [Adhesome, CA1, HPRD, PhosphoPoint, Wang; PMID 11956211, 12435334, 1831196, 7831317, 8302854]
- PRKCB (Protein kinase C beta type) acts on RACK1 [HINT, HPRD, PhosphoPoint, SPIKE; PMID 10480917, 23866081, 24681954, 16189514]
- FYN (Tyrosine-protein kinase Fyn) acts on RACK1 [Adhesome, BioGRID, HPRD, PhosphoPoint, SPIKE, Wang; PMID 11943848, 12524444, 16713569]
- TYK2 (Non-receptor tyrosine-protein kinase TYK2) acts on RACK1 [HPRD, InnateDB, PhosphoNetworks, PhosphoPoint, PhosphoSite, SPIKE, iPTMnet, phosphoELM; PMID 12960323, 15240704, 16189514]
- IGF1R (Insulin-like growth factor 1 receptor) acts on RACK1 [BioGRID, HINT, HPRD, InnateDB, PhosphoPoint, Wang; PMID 11884618, 16382134]
- JAK1 (Tyrosine-protein kinase JAK1) acts on RACK1 [BioGRID, HPRD, Li2012, PhosphoPoint; PMID 22558273, 12960323]
- PRKAA1 (5'-AMP-activated protein kinase catalytic subunit alpha-1) acts on RACK1 [HINT, PhosphoSite, iPTMnet; PMID 24166503, 26549445]
- PRKCE (Protein kinase C epsilon type) acts on RACK1 [HINT, HPRD, Lit-BM-17, PhosphoPoint, Wang; PMID 11709417, 11956211]
- AGTRAP (Type-1 angiotensin II receptor-associated protein) acts on RACK1 [CellTalkDB, HPRD, Lit-BM-17; PMID 11733189]
- GNAS (Neuroendocrine secretory protein 55) inhibits RACK1 [SIGNOR; PMID 34657150]
- GNAS (Protein ALEX) inhibits RACK1 [SIGNOR; PMID 34657150]
- GNAS (Guanine nucleotide-binding protein G(s) subunit alpha isoforms short) inhibits RACK1 [SIGNOR; PMID 34657150]
- GNAS (Guanine nucleotide-binding protein G(s) subunit alpha isoforms XLas) inhibits RACK1 [SIGNOR; PMID 34657150]
- INSR (Insulin receptor) acts on RACK1 [Adhesome, HPRD, InnateDB, PhosphoPoint; PMID 16382134]
- JUN (Transcription factor Jun) activates RACK1 [SIGNOR; PMID 17482134]
- PRKCD (Protein kinase C delta type) acts on RACK1 [HPRD, PhosphoPoint, Wang; PMID 11884618]
- PRKD1 (Serine/threonine-protein kinase D1) acts on RACK1 [HPRD, PhosphoPoint, Wang; PMID 11884618]
- Signalling regulators without a cited paper, each activates RACK1: HRAS [Wang]
- FOXO1 (Forkhead box protein O1) induces transcription of RACK1 [TFactS; PMID 20338229]
- TP53 (Cellular tumor antigen p53) induces transcription of RACK1 [HTRI, HTRIdb, DoRothEA confidence D; PMID 16980608]
- Phosphorylation at Thr50 by PRKAA1 [PhosphoSite]
- Phosphorylation at Tyr52 by ABL1 [PhosphoSite, REACH, SIGNOR, Sparser; PMID 19423701, 21124943, 21978545, 26824030, 27170279]; SRC [PhosphoSite, REACH; PMID 23652203]
- Phosphorylation at Tyr194 by TYK2 [KEA, PhosphoNetworks, PhosphoSite, phosphoELM; PMID 15240704]
- Phosphorylation at Tyr228 by SRC [HPRD, KEA, PhosphoSite, REACH, SIGNOR, Sparser, phosphoELM; PMID 12400005, 21677780, 21978545, 23652203, 31358728]
- Phosphorylation at Tyr246 by SRC [KEA, PhosphoSite, REACH, RLIMS-P, SIGNOR, Sparser, phosphoELM; PMID 12400005, 21677780, 21978545, 22523568, 23652203, 31358728]
- Binding partners, no direction known: ADRB2 [InnateDB, Lit-BM-17; PMID 23798571, 24561123]; AR [HPRD, Lit-BM-17, NetPath, SPIKE, Wang; PMID 12958311, 16713569]; BYSL [HINT, HuRI, IntAct; PMID 35271311, 32296183]; CCNA1 [HPRD, Lit-BM-17, SPIKE; PMID 15159402, 16189514]; CDKN1A [HPRD, SPIKE; PMID 16169070]; CFTR [HINT, SPIKE; PMID 17110338, 26618866, 29924966, 17145710]; COPS5 [Lit-BM-17, SPIKE; PMID 18624398, 21145461]; CSF2RB [HPRD, Lit-BM-17, NetPath, SPIKE, Wang; PMID 10490850]; DDX19B [HPRD, SPIKE; PMID 16169070]; DYNLL1 [IntAct, LMPID, Lit-BM-17; PMID 18420585, 21533121]; EED [DIP, NetPath; PMID 20080539]; GNB1 [HPRD, SPIKE; PMID 12359736, 16189514]; GOLM1 [HPRD, SPIKE; PMID 16169070]; GRAP2 [HPRD, SPIKE; PMID 10820259, 16189514]; HABP4 [HINT, HPRD, Lit-BM-17; PMID 14699138, 16455055]; HELZ [HINT, IntAct; PMID 33961781, 35271311]; IFNAR1 [HPRD, SPIKE; PMID 11301323, 16189514]; IFNAR2 [HINT, HPRD, InnateDB, Lit-BM-17, SPIKE; PMID 11046044, 11301323, 16189514]; IL2RB [HPRD, SPIKE; PMID 12960323, 16189514]; ITGB1 [Adhesome, CA1, HPRD, InnateDB, SPIKE, Wang; PMID 12435334, 9442085, 16189514]; ITGB2 [Adhesome, HPRD, InnateDB, Lit-BM-17, SPIKE, Wang; PMID 9442085, 16189514]; ITGB5 [Adhesome, HPRD, InnateDB, SPIKE, Wang; PMID 10965141, 9442085, 16189514]; ITGB6 [Adhesome, Wang; PMID 10965141]; ITGB7 [Adhesome, HPRD, Wang; PMID 9765275]; ITGB8 [Adhesome, Wang; PMID 10965141]; LRP12 [HPRD, Lit-BM-17, SPIKE; PMID 12809483, 17145710]; NSMAF [HPRD, Lit-BM-17, NetPath; PMID 12391233]; PABPC1 [Adhesome, HPRD; PMID 12388589]; PDE4D [Adhesome, HINT, HPRD, Lit-BM-17, SPIKE; PMID 10329691, 11516626, 12193273, 19372219, 16189514]; PLCG1 [Adhesome, HPRD, Wang; PMID 10490850, 8290562]
- Binding partners, no direction known: PTN [HPRD, SPIKE; PMID 16169070, 16713569]; PTPRM [BioGRID, HPRD, InnateDB, Lit-BM-17; PMID 11801604, 11278757]; RACK1 [HINT, HPRD, NetPath; PMID 22869111, 24947010, 35271311, 9442085, 10490850, 20080539]; RB1 [HPRD, SPIKE; PMID 12761493, 16189514]; SLC27A6 [HPRD, SPIKE; PMID 16169070]; ST7 [HPRD, SPIKE; PMID 12809483]; STAT1 [HPRD, SPIKE; PMID 11301323, 16189514]; TNFRSF1A [HPRD, InnateDB, NetPath, SPIKE; PMID 12391233, 24323043, 20080539, 16189514]; TP73 [HPRD, Lit-BM-17, SPIKE; PMID 12761493]; TSC22D4 [HPRD, SPIKE; PMID 16189514, 16713569]; USP10 [HINT, HuRI, IntAct; PMID 35271311, 32296183]; VHL [IntAct, Lit-BM-17; PMID 20871634]

Intercellular roles and location: intracellular, intracellular intercellular related, plasma membrane, receptor
SIGNOR pathways: COVID-19 Causal Network; SARS-CoV STRESS GRANULES
NetPath pathways: Androgen receptor (AR); Interleukin-5 (IL-5)
SignaLink pathways: JAK/STAT; Receptor tyrosine kinase